Glycan: (Gal)9 (Glc)1 (GlcNAc)5 (Cer)1
KEGG glycan G00895

## Properties
  Mass: 2637.4 (Cer)
  Composition: (Gal)9 (Glc)1 (GlcNAc)5 (Cer)1
